anthracene
Rattus norvegicus, Comparative Toxicogenomics Database, MeSH C034020

Anthracene binds to protein:
- Ahr (PMID 3024361)

Interactions in context:
- anthracene inhibits the reaction [Benzo(a)pyrene results in increased expression of CYP1A1 mRNA] (PMID 15315710)
